Relations of Homo sapiens SH3RF1 in Comparative Toxicogenomics Database, through Pathway Commons
Gene-to-gene relations here were derived automatically, often by joining two papers through a shared chemical. They need not mean that one gene acts on the other.

SH3RF1 has its expression controlled by NOG [PMID 27188386]; TGFB1 [PMID 30165855].
SH3RF1 is affected by 1-nitropyrene [PMID 19041380]; 17beta-estradiol [PMID 30165855]; 2,3,7,8-tetrachlorodibenzodioxine [PMID 20106945, 21632981, 26238291]; 2-palmitoylglycerol [PMID 37199045]; Arsenic [PMID 25304211]; Lactic Acid [PMID 30851411]; N(alpha)-methyl-L-tryptophan [PMID 31054353]; afimoxifene [PMID 21233418]; all-trans-retinoic acid [PMID 33167477]; azathioprine [PMID 22623647]; benzo[a]pyrene [PMID 19770486, 20064835, 21714911, 21871943, 22228805, 22316170 and 2 more]; benzo[a]pyrene diol epoxide I [PMID 19150397]; benzo[e]pyrene [PMID 30157460]; bisphenol A [PMID 31601247]; cadmium atom [PMID 35301059]; carbamazepine [PMID 25979313]; cisplatin [PMID 27392435]; cobalt dichloride [PMID 19320972]; copper(II) sulfate [PMID 19549813]; coumarin [PMID 35688186]; coumestrol [PMID 19167446]; cyclosporin A [PMID 25562108]; dorsomorphin [PMID 27188386]; doxorubicin [PMID 29803840]; entinostat [PMID 26272509, 27188386].
SH3RF1 is affected by estrogen [PMID 21233418]; ethyl methanesulfonate [PMID 23649840]; formaldehyde [PMID 20655997]; fulvestrant [PMID 31601247]; hydrogen peroxide [PMID 18951874]; ketoconazole [PMID 36621641]; leflunomide [PMID 28988120]; methapyrilene [PMID 30157460]; methyl methanesulfonate [PMID 23649840]; paracetamol [PMID 29067470, 33387578]; quercetin [PMID 21632981]; theophylline [PMID 18951874]; trichostatin A [PMID 26272509, 27188386]; valproic acid [PMID 23527032, 25979313, 29154799].